beta-glucono-1,5-lactone
Rattus norvegicus, Comparative Toxicogenomics Database, MeSH C010730

Effects on cell and tissue processes:
- [Cisplatin affects carbohydrate metabolic process] which results in increased abundance of beta-glucono-1,5-lactone, in Serum (PMID 39182635)
